MNXR154227: Efflux of acetaminophen by P-gp from the enterocytes into lumen

Reaction: 4-acetamidophenol [side 1] + H(+) [side 2] + ADP [side 2] + phosphate [side 2] = 4-acetamidophenol [side 2] + ATP [side 2] + H2O [side 2]
Mass and charge balanced. Transport between compartments.
Compounds:
- 4-acetamidophenol (MNXM1944; chebi:46195), C8H9NO2, charge 0, SMILES CC(=O)NC1=CC=C(O)C=C1
- H(+) (MNXM1; mnx:PROTON), H, charge 1, SMILES [H+]
- ADP (MNXM40333; chebi:456216), C10H12N5O10P2, charge -3, SMILES NC1=NC=NC2=C1N=CN2[C@@H]1O[C@H](COP(=O)([O-])OP(=O)([O-])[O-])[C@@H](O)[C@H]1O
- phosphate (MNXM9; chebi:43474), HO4P, charge -2, SMILES [H]OP(=O)([O-])[O-]
- ATP (MNXM3; chebi:30616), C10H12N5O13P3, charge -4, SMILES NC1=NC=NC2=C1N=CN2[C@@H]1O[C@H](COP(=O)([O-])OP(=O)([O-])OP(=O)([O-])[O-])[C@@H](O)[C@H]1O
- H2O (WATER; mnx:WATER), H2O, charge 0, SMILES [H]O[H]

The same reaction in each source database:
- BiGG ACMPtu (Efflux of acetaminophen by P-gp from the enterocytes into lumen): ADP C10H12N5O10P2 [cytosol] + H+ [cytosol] + Phosphate [cytosol] + Acetaminophen/paracetamol [extracellular] = ATP C10H12N5O13P3 [cytosol] + H2O H2O [cytosol] + Acetaminophen/paracetamol [cytosol]
- VMH ACMPtu: Water [cytosol] + ATP [cytosol] + acetaminophen/ paracetamol [cytosol] => h [cytosol] + ADP [cytosol] + hydrogenphosphate [cytosol] + acetaminophen/ paracetamol [extracellular]
